Pathway figure: TMAO-associated pathways in MASLD
Paper: The Multifaceted Roles of Gut Microbiota and Their Metabolites in Metabolic Dysfunction-associated Steatotic Liver Disease: A Literature Review. Yunqi Zhang, et al. J Clin Transl Hepatol. 2026 May 28;14(5). PMC13247708, F2
Automatic matches of the figure's words to Homo sapiens gene names (unchecked): MIR122, SIRT1, HMGCR, EIF2A, ATF4, FASN

Caption: This schematic illustrates two TMAO-related pathways in hepatocytes. The miR-34a/miR-122-SIRT1-HMGCR axis is associated with hepatic lipid metabolism, whereas the PERK-eIF2α-ATF4-CHOP pathway is associated with endoplasmic reticulum stress and is connected to the downstream NF-κB/inflammatory response and SREBP-1c/ACC/FASN branches. ACC, acetyl-CoA carboxylase; ATF4, activating transcription factor 4; CHOP, C/EBP homologous protein; eIF2α, eukaryotic initiation factor 2α; FASN, fatty acid synthase; HMGCR, 3-hydroxy-3-methylglutaryl-CoA reductase; miR-34a, microRNA-34a; miR-122, microRNA-122; NF-κB, nuclear factor kappa B; PERK, protein kinase R-like endoplasmic reticulum kinase; SIRT1, sirtuin 1; SREBP-1c, sterol regulatory element-binding protein 1c; TMAO, trimethylamine N-oxide; ↓, decrease; ↑, increase. Created using Figdraw
